MNXR129755: cholestanetriol 26-monooxygenase

Reaction: H(+) + O2 + epidihydrocholesterin + NADPH = NADP(+) + 5beta-Cholestane-3alpha,26-diol + H2O
Mass and charge balanced.
Compounds:
- H(+) (MNXM1; mnx:PROTON), H, charge 1, SMILES [H+]
- O2 (MNXM735438; chebi:15379), O2, charge 0, SMILES O=O
- epidihydrocholesterin (MNXM737274; chebi:31542), C27H48O, charge 0, SMILES CC(C)CCC[C@@H](C)[C@H]1CC[C@H]2[C@@H]3CC[C@H]4C[C@H](O)CC[C@]4(C)[C@H]3CC[C@]12C
- NADPH (MNXM738702; chebi:57783), C21H26N7O17P3, charge -4, SMILES NC(=O)C1=CN([C@@H]2O[C@H](COP(=O)([O-])OP(=O)([O-])OC[C@H]3O[C@@H](N4C=NC5=C4N=CN=C5N)[C@H](OP(=O)([O-])[O-])[C@@H]3O)[C@@H](O)[C@H]2O)C=CC1
- NADP(+) (MNXM5; chebi:58349), C21H25N7O17P3, charge -3, SMILES NC(=O)C1=CC=C[N+]([C@@H]2O[C@H](COP(=O)([O-])OP(=O)([O-])OC[C@H]3O[C@@H](N4C=NC5=C4N=CN=C5N)[C@H](OP(=O)([O-])[O-])[C@@H]3O)[C@@H](O)[C@H]2O)=C1
- 5beta-Cholestane-3alpha,26-diol (MNXM733540; chebi:187287), C27H48O2, charge 0, SMILES CC(CO)CCC[C@@H](C)[C@H]1CC[C@H]2[C@@H]3CC[C@@H]4C[C@H](O)CC[C@]4(C)[C@H]3CC[C@]12C
- H2O (WATER; mnx:WATER), H2O, charge 0, SMILES [H]O[H]
EC numbers: 1.14.15.15 (cholestanetriol 26-monooxygenase)

The same reaction in each source database:
- SABIO-RK 10480: H+ + NADPH + O2 + 5beta-Cholestane-3alpha-ol = H2O + NADP+ + 5beta-Cholestane-3alpha,26-diol
